mTOR signalling pathway
Targeting mTOR for the treatment of B cell malignancies. Jong‐Hoon Scott Lee, et al. Br J Clin Pharmacol. 2016 Nov;82(5):1213-1228. PMC5061788, Figure 1

mTOR signalling pathway. mTOR exists in two distinct complexes (mTORC1 and mTORC2) that are regulated separately and have distinct substrates. Whereas mTORC2 is regulated downstream of PI3K, mTORC1 is coordinately regulated by growth factor signals, nutrient availability (amino acids) and cellular energy status (ATP levels). The outputs of their downstream effectors coordinate processes required for cell growth including survival, inhibition of autophagy, protein translation and cell cycle progression

Text mining of the figure suggests these Homo sapiens genes: MTOR, RICTOR, EIF4B, EIF4E, PDCD4
